Organism: Vibrio cholerae O1 biovar El Tor str. N16961
Source: CollecTF

Repressed targets (2):
- VCA0291: site CTGTACAAATAACCAG at NC_002506.1:310735-310750, Beta-gal reporter assay, EMSA, PSSM site search, PMID 19460999
- VC1454: site GGCTGTTTTTTTGTACATTA at NC_002505.1:1565971-1565990, Beta-gal reporter assay, DNAse footprinting, EMSA, PMID 15664197

Regulon: LexA regulon
Regulator gene: Q9KVP9
